RbkR regulon
Natronomonas pharaonis DSM 2160, RegPrecise 3

Biological process: Riboflavin biosynthesis
Effector: Flavin mononucleotide
Regulator family: [Other]
Regulator locus tag: NP0072A
Regulog: RbkR - Halobacteriales
Regulator type: Transcription factor
Size: 2 genes in 1 operons
Method: comparative genomics reconstruction; positions are relative to the first gene's start codon

Regulated operons:
Operon rbkR-ribB
  Site: CCATACCACATTCGTTACGG at -49 (score 5)
  rbkR (NP0072A): DNA-binding HTH domain in riboflavin kinase / CTP-dependent archaeal riboflavin kinase
  ribB (NP0074A): 3,4-dihydroxy-2-butanone 4-phosphate synthase
